Organism: Homo sapiens

Receptors in cell-cell communication lists:
- CNTN1+CNTNAP1: listed by Cellinker (via LIANA)
- RTN4 (Reticulon-4): listed by Cellinker (via LIANA)

Ligand: KCNA2
Protein name: Potassium voltage-gated channel subfamily A member 2